Regulon: RhaR regulon
Organism: Escherichia coli str. K-12 substr. MG1655
Source: RegPrecise 3
Regulator type: Transcription factor
Regulation mode: activator
Size: 2 genes in 1 operons
Method: comparative genomics reconstruction; positions are relative to the first gene's start codon
Biological process: Rhamnose utilization
Effector: Rhamnose
Regulator family: AraC
Regulator locus tag: b3906
Regulog: RhaR - Enterobacteriales

Regulated operons:
- rhaS-rhaR. Site: ATCTTGAAAAATCGACG-(17)-CGTCGAAAATTTAAGGT at -107 (score 10.9). Genes: rhaS (b3905): L-rhamnose operon transcriptional activator RhaS, AraC family; rhaR (b3906): L-rhamnose operon transcriptional activator RhaR, AraC family.
